Organism: Homo sapiens

Steps (the source gives no order; links and order are inferred where one step's product is used by another):

1. Transport with reaction
Reaction: GLI1 {active} [nucleus] → GLI1 [cytoplasm]
Catalyst: Exportin 1 (XPO1) {active}
PMID: 10559945
Leads to: step 2

2. Complex assembly
Reaction: GLI1 + Su(fu) (SUFU) → GLI1/Su(fu) {inactive}
Takes place in: cytoplasm
Where:
  GLI1/Su(fu) {inactive} = complex of Su(fu) (SUFU), GLI1
PMID: 10564661, 10531011, 16459297
Leads to: step 3

3. Complex assembly
Reaction: GLI1/Su(fu) {inactive} → Su(fu) (SUFU) + GLI1 {active}
Takes place in: cytoplasm
Catalyst: hFu (STK36) | SMO/beta Arrestin2 {active} [clathrin coat of coated pit]
Where:
  SMO/beta Arrestin2 {active} = complex of beta Arrestin2 (ARRB2), SMO {O-phospho-L-serine, O-phospho-L-threonine}
PMID: 10806483, 16908539
Leads to: step 4, step 6, step 7, step 8, step 2

4. Complex assembly
Reaction: Su(fu) (SUFU) + GLI2 → GLI2/Su(fu) {inactive}
Takes place in: cytoplasm
Where:
  GLI2/Su(fu) {inactive} = complex of Su(fu) (SUFU), GLI2
PMID: 10564661, 10531011
Leads to: step 5

5. Complex assembly
Reaction: GLI2/Su(fu) {inactive} → GLI2A {active} + Su(fu) (SUFU)
Takes place in: cytoplasm
Catalyst: SMO/beta Arrestin2 {active} [clathrin coat of coated pit] | hFu (STK36)
PMID: 10806483, 16908539
Leads to: step 4, step 6, step 8, step 2, step 9

6. Complex assembly
Reaction: GLI3 + Su(fu) (SUFU) → GLI3/Su(fu) {inactive}
Takes place in: cytoplasm
Where:
  GLI3/Su(fu) {inactive} = complex of Su(fu) (SUFU), GLI3
PMID: 10564661, 10531011

7. Transport
Reaction: GLI1 {active} [cytoplasm] → GLI1 {active} [nucleus]
PMID: 10806483, 16908539

8. Complex assembly
Reaction: Galectin3 (LGALS3) + Su(fu) (SUFU) → Su(fu)/Galectin3
Takes place in: cytoplasm
Where:
  Su(fu)/Galectin3 = complex of Galectin3 (LGALS3), Su(fu) (SUFU)
PMID: 14611647

9. Transport
Reaction: GLI2A {active} [cytoplasm] → GLI2A {active} [nucleus]
PMID: 10806483, 16908539

10.
Reaction: GLI3 {inactive} → GLI3 {inactive, O-phospho-L-serine at 849, O-phospho-L-serine at 865, O-phospho-L-serine at 877, O-phospho-L-serine at 907, O-phospho-L-serine at 980, O-phospho-L-serine at 1006}
Takes place in: cytoplasm
Catalyst: PKA (PRKACA)
Inhibited by: SMO {active} [nonmotile primary cilium]
PMID: 10693759
Leads to: step 11

11.
Reaction: GLI3 {inactive, O-phospho-L-serine at 849, O-phospho-L-serine at 865, O-phospho-L-serine at 877, O-phospho-L-serine at 907, O-phospho-L-serine at 980, O-phospho-L-serine at 1006} → GLI3 {inactive, O-phospho-L-serine at 849, O-phospho-L-serine at 861, O-phospho-L-serine at 865, O-phospho-L-serine at 873, O-phospho-L-serine at 877, O-phospho-L-serine at 903, O-phospho-L-serine at 907, O-phospho-L-serine at 980, O-phospho-L-serine at 1006}
Takes place in: cytoplasm
Catalyst: GSK3beta
PMID: 16705181
Leads to: step 12

12.
Reaction: GLI3 {inactive, O-phospho-L-serine at 849, O-phospho-L-serine at 861, O-phospho-L-serine at 865, O-phospho-L-serine at 873, O-phospho-L-serine at 877, O-phospho-L-serine at 903, O-phospho-L-serine at 907, O-phospho-L-serine at 980, O-phospho-L-serine at 1006} [cytoplasm] → GLI3R {inactive}
Catalyst: beta TrCP1/SCF
Where:
  beta TrCP1/SCF = complex of beta TrCP1 (FBXW11), SCF ubiquitin ligases (KITLG)
PMID: 16705181
Leads to: step 25, embryonic limb morphogenesis

13.
Reaction: GLI3 [cytoplasm] → GLI3A {active} [nucleus]
Catalyst: SMO {active} [nonmotile primary cilium]
PMID: 16061793
Leads to: step 14

14. Complex assembly
Reaction: GLI3A {active} + CBP (CREBBP) → GLI3A/Cbp {active}
Takes place in: nucleus
Where:
  GLI3A/Cbp {active} = complex of CBP (CREBBP), GLI3A
PMID: 10075717
Leads to: step 15

15. Gene expression
Product: GLI1 {active}
Takes place in: nucleus
Activators (+): GLI3A/Cbp {active}
PMID: 10075717

16.
Reaction: GLI2 → GLI2 {inactive, O-phospho-L-serine at 480, O-phospho-L-serine at 483, O-phospho-L-serine at 496, O-phospho-L-serine at 499, O-phospho-L-serine at 508, O-phospho-L-serine at 511, O-phospho-L-serine at 539, O-phospho-L-serine at 542}
Takes place in: cytoplasm
Catalyst: PKA (PRKACA) | CK1 family
Where:
  CK1 family = any of CK1 epsilon (CSNK1E), CK1 gamma-1 (CSNK1G1), CK1 alpha (CSNK1A1), CK1 gamma-3 (CSNK1G3), CK1 delta (CSNK1D), CK1 gamma-2 (CSNK1G2)
PMID: 16611981
Leads to: step 17

17.
Reaction: GLI2 {inactive, O-phospho-L-serine at 480, O-phospho-L-serine at 483, O-phospho-L-serine at 496, O-phospho-L-serine at 499, O-phospho-L-serine at 508, O-phospho-L-serine at 511, O-phospho-L-serine at 539, O-phospho-L-serine at 542} → GLI2 {inactive, O-phospho-L-serine at 480, O-phospho-L-serine at 483, O-phospho-L-serine at 492, O-phospho-L-serine at 496, O-phospho-L-serine at 499, O-phospho-L-serine at 504, O-phospho-L-serine at 508, O-phospho-L-serine at 511, O-phospho-L-serine at 535, O-phospho-L-serine at 539, O-phospho-L-serine at 542}
Takes place in: cytoplasm
Catalyst: GSK3beta
PMID: 16611981
Leads to: step 18

18.
Reaction: GLI2 {inactive, O-phospho-L-serine at 480, O-phospho-L-serine at 483, O-phospho-L-serine at 492, O-phospho-L-serine at 496, O-phospho-L-serine at 499, O-phospho-L-serine at 504, O-phospho-L-serine at 508, O-phospho-L-serine at 511, O-phospho-L-serine at 535, O-phospho-L-serine at 539, O-phospho-L-serine at 542} → GLI2R {inactive}
Takes place in: cytoplasm
Catalyst: beta TrCP1/SCF ubiquitin ligase complex
Where:
  beta TrCP1/SCF ubiquitin ligase complex = complex of SCF ubiquitin ligase complex, beta TrCP1 (BTRC)
PMID: 16611981

19.
Reaction: GLI family → GLI family-active {active}
Takes place in: nucleus
Catalyst: SMO/beta Arrestin2 {active} [clathrin coat of coated pit]
Where:
  GLI family = any of GLI3, GLI2, GLI1
  GLI family-active {active} = any of GLI2A {active}, GLI1 {active}, GLI3A {active}
PMID: 16908539
Leads to: neural tube patterning

20. Complex assembly
Reaction: GLI1 {active} [nucleus] + MIM (MTSS1) [cytoplasm] → MIM/GLI1 {active} [nucleus]
Where:
  MIM/GLI1 {active} = complex of MIM (MTSS1), GLI1
PMID: 15545630
Leads to: step 21

21. Gene expression
Product: FOXA2
Activators (+): MIM/GLI1 {active} [nucleus]
PMID: 15545630

22. Gene expression
Product: GLI1
Takes place in: nucleus
Activators (+): GLI2A {active}
PMID: 15930098, 11748151, 16424016, 9636069
Leads to: step 32, step 25

23. Complex assembly
Reaction: Su(fu) (SUFU) + SIN3/HDAC complex {form 1} → Su(fu)/SIN3/HDAC complex
Takes place in: nucleus
Where:
  SIN3/HDAC complex {form 1} = complex of SAP30, SIN3b, HDAC complex, SAP18, SIN3a
  Su(fu)/SIN3/HDAC complex = complex of HDAC1, Su(fu) (SUFU), SAP30, SIN3b, RBBP4, SIN3a, SAP18, HDAC2, RBBP7
PMID: 14611647, 11960000
Leads to: step 24, step 25

24.
Reaction: GLI3 → GLI3 {inactive}
Takes place in: cytoplasm
Catalyst: Su(fu)/SIN3/HDAC complex [nucleus]
PMID: 11960000

25.
Reaction: GLI1 → GLI1 {active}
Takes place in: nucleus
Catalyst: SMO/beta Arrestin2 {active} [clathrin coat of coated pit]
Inhibited by: Su(fu)/SIN3/HDAC complex | GLI3R {inactive}
PMID: 14611647, 16254602, 11960000

26. Complex assembly
Reaction: SPOP + GLI3 [cytoplasm] → GLI3/SPOP {inactive}
Where:
  GLI3/SPOP {inactive} = complex of SPOP, GLI3
PMID: 16740475
Leads to: catabolic process

27.
Reaction: PKC delta (PRKCD) → PKC delta (PRKCD) {active}
Catalyst: SHH Np/Cholesterol [extracellular region]
Where:
  SHH Np/Cholesterol = complex of SHH Np {S-palmitoyl-L-cysteine at 24}, Cholesterol
PMID: 16424016
Leads to: step 28

28.
Reaction: GLI2 [cytoplasm] → GLI2A {active} [nucleus]
Catalyst: PKC delta (PRKCD) {active}
PMID: 16424016

29. Complex assembly
Reaction: MIM (MTSS1) [cytoplasm] + GLI2A {active} [nucleus] → MIM/GLI2A {active} [nucleus]
Where:
  MIM/GLI2A {active} = complex of MIM (MTSS1), GLI2A
PMID: 15545630
Leads to: step 30

30. Gene expression
Product: FOXA2
Activators (+): MIM/GLI2A {active} [nucleus]
PMID: 15545630

31. Complex assembly
Reaction: Gi family/GDP/Gbeta gamma {inactive} + GTP → GNB1/GNG2 {inactive} + GDP + Gi family/GTP {active, form 1}
Catalyst: SMO {active} [integral to membrane]
Where:
  Gi family/GDP/Gbeta gamma {inactive} = complex of Gi family, GNG2, GDP, GNB1
  Gi family = any of GNAI2, GNAI3, GNAO2, GNAO1, GNAZ, GNAI1
  GNB1/GNG2 {inactive} = complex of GNG2, GNB1
  Gi family/GTP {active, form 1} = complex of Gi family, GTP
PMID: 16885213
Leads to: step 32

32.
Reaction: GLI1 → GLI1 {active}
Takes place in: nucleus
Catalyst: Gi family/GTP {active, form 1}
PMID: 16885213

33. Complex assembly
Reaction: SPOP + GLI2 [cytoplasm] → GLI2/SPOP {inactive}
Where:
  GLI2/SPOP {inactive} = complex of SPOP, GLI2 {ubiquitinylated lysine}
PMID: 16740475
Leads to: catabolic process

34.
Reaction: MEK1 (MAP2K1) → MEK1 (MAP2K1) {active, O-phospho-L-serine at 218, O-phospho-L-serine at 222}
Catalyst: SHH Np/Cholesterol [extracellular region]
PMID: 16424016
Leads to: step 35

35.
Reaction: GLI2 [cytoplasm] → GLI2A {active} [nucleus]
Catalyst: MEK1 (MAP2K1) {active, O-phospho-L-serine at 218, O-phospho-L-serine at 222}
PMID: 16424016

36.
Reaction: GLI3 → GLI3 {inactive}
Takes place in: cytoplasm
Catalyst: Rab23 {active}
PMID: 11449277, 16364285

37.
Reaction: GLI3 → GLI3 {inactive}
Takes place in: cytoplasm
Catalyst: IFT172 {active}
PMID: 16061793

38.
Reaction: GLI2 [cytoplasm] → GLI2A {active} [nucleus]
Catalyst: IFT172 {active}
PMID: 14603322

39.
Reaction: GLI2 [cytoplasm] → GLI2A {active} [nucleus]
Catalyst: Akt1 {active, O-phospho-L-threonine at 308, O-phospho-L-serine at 473} [cytoplasm]
PMID: 16537363

40. Gene expression
Product: PTCH1
Takes place in: integral to membrane
Activators (+): GLI1 {active} [nucleus]
PMID: 16254602

41.
Reaction: GLI2 [cytoplasm] → GLI2A {active} [nucleus]
Catalyst: SMO/beta Arrestin2 {active} [clathrin coat of coated pit]
Inhibited by: Rab23 {active}
PMID: 11449277, 16908539, 16364285

42. Gene expression
Product: PTCH1
Takes place in: integral to membrane
Activators (+): GLI1 {active} [nucleus]
PMID: 15087129, 16885213

43.
Reaction: GLI2 [cytoplasm] → GLI2A {active} [nucleus]
Catalyst: Kif3a {active}
PMID: 14603322

44.
Reaction: GLI2 [cytoplasm] → GLI2A {active} [nucleus]
Catalyst: Polaris (IFT88)
PMID: 15930098, 16254602

45.
Reaction: GLI3 → GLI3 {inactive}
Takes place in: cytoplasm
Catalyst: Kif3a {active}
PMID: 16061793

46. Complex assembly
Reaction: Su(fu) (SUFU) + PIAS1 → Su(fu)/PIAS1
Takes place in: nucleus
Where:
  Su(fu)/PIAS1 = complex of Su(fu) (SUFU), PIAS1
PMID: 14611647

47.
Reaction: GLI3 → GLI3 {inactive}
Takes place in: cytoplasm
Catalyst: Polaris (IFT88)
PMID: 15930098, 16254602

48. Gene expression
Product: PTCH1
Takes place in: integral to membrane
Activators (+): GLI2A {active} [nucleus]
PMID: 15930098, 11748151, 16424016, 15087129, 9636069

Participating genes (50): AKT1, ARRB2, BTRC, CREBBP, CSNK1A1, CSNK1D, CSNK1E, CSNK1G1, CSNK1G2, CSNK1G3, FBXW11, FOXA2, GLI1, GLI2, GLI3, GNAI1, GNAI2, GNAI3, GNAO1, GNAZ, GNB1, GNG2, GSK3B, HDAC1, HDAC2, IFT172, IFT88, KIF3A, KITLG, LGALS3, MAP2K1, MTSS1, P29777, PIAS1, PRKACA, PRKCD, PTCH1, RAB23, RBBP4, RBBP7, SAP18, SAP30, SHH, SIN3A, SIN3B, SMO, SPOP, STK36, SUFU, XPO1

Name of the pathway: Hedgehog signaling events mediated by Gli proteins
NCI-Nature Pathway Interaction Database hedgehog_glipathway

Outcomes:
- catabolic process: activators (+): GLI2/SPOP {inactive}
- catabolic process: activators (+): GLI3/SPOP {inactive}
- neural tube patterning: activators (+): GLI family-active {active}
- embryonic limb morphogenesis: activators (+): GLI1 {active}
- embryonic limb morphogenesis: activators (+): GLI3R {inactive}
- embryonic limb morphogenesis: activators (+): GLI2A {active}
- forebrain development: activators (+): GLI2A {active}
- forebrain development: activators (+): GLI1 {active}
- embryonic digit morphogenesis: activators (+): Polaris (IFT88)